Peonidin-3-(p-coumaroyl)-rutinoside-5-glucoside (cpd15009) in ModelSEED biochemistry

formula C43H48O22, charge 0, mass 915.0; SMILES COc1cc(-c2[o+]c3cc([O-])cc(O[C@@H]4O[C@H](CO)[C@@H](O)[C@H](O)[C@H]4O)c3cc2O[C@@H]2O[C@H](CO[C@@H]3O[C@@H](C)[C@H](OC(=O)C=Cc4ccc(O)cc4)[C@@H](O)[C@H]3O)[C@@H](O)[C@H](O)[C@H]2O)ccc1O; InChIKey HSCDIYSCENTRGJ-KFKDDKPBSA-N

KEGG C16293

Formed in:
- Cyanidin-3-(p-coumaroyl)-rutinoside-5-glucoside <=> Peonidin-3-(p-coumaroyl)-rutinoside-5-glucoside (rxn07691, EC 2.1.1.-)
- peonidin 3,5-diglucoside <=> Peonidin-3-(p-coumaroyl)-rutinoside-5-glucoside (rxn28495)